Text mining of the figure suggests these Homo sapiens genes: ENG, BMPR2, ACVRL1, SMAD9, SMAD4, DROSHA

Caption: Mutations in the bone morphogenetic protein-signaling pathway are linked to hereditary hemorrhagic telangiectasia and pulmonary artery hypertension. Loss-of-function or loss-of-expression mutations of genes involved in BMP signaling correlate with the pathogenesis of HHT. Loci targeted include the ligand (BMP9), the type II receptor (BMPR2), the type I receptor (ACVRL1), the type III receptor (Eng), the R-Smad (Smad9), the co-Smad (Smad4), and Drosha. Mutations in the BMPR2 gene were also found in patients with pulmonary artery hypertension (PAH). A small number of individuals with BMP9, ACVRL1, Eng, or BMPR2 mutations develop both HHT and PAH, indicating a genetic overlap between these disorders. Star indicates mutations associated with HHT and circle indicates mutations associated with PAH. BMP, bone morphogenetic protein; HHT, hereditary hemorrhagic telangiectasia; PAH, pulmonary artery hypertension; SBE, Smad binding element.
Paper: Deregulation of Drosha in the pathogenesis of hereditary hemorrhagic telangiectasia. Akiko Hata, et al. Curr Opin Hematol. 2019 May;26(3):161-169. PMC6476316, F4
Pathway figure: Mutations in the bone morphogenetic protein-signaling pathway are linked to hereditary hemorrhagic telangiectasia and pulmonary artery hypertension
